Organism: Homo sapiens
Source: GPCRdb, subfamily

Members (3):
1. TAS1R1, TAS1R2, TAS1R3

Category: Taste 1 receptors